Human-GEM: Formation and hydrolysis of cholesterol esters (part 1 of 2)
Organism: Homo sapiens
179 reactions and 4 genes.

1. cholesterol-ester plasma pool to cholesterol-ester-10,13,16,19-docosa conversion
   cholesterol-ester plasma pool → 0.0001 cholesterol-ester-10,13,16,19-docosa + 0.0001 cholesterol-ester-10,13,16-docosa + 0.0001 cholesterol-ester-10-hepta + 0.0001 cholesterol-ester-11,14,17-eico + 0.0001 cholesterol-ester-11,14-eicosa + 0.0001 cholesterol-ester-11-docose + 0.0001 cholesterol-ester-11-eico + 0.0001 cholesterol-ester-12,15,18,21-tetracosa + 0.0001 cholesterol-ester-13,16,19-doco + 0.0001 cholesterol-ester-13,16-docosa + 0.0001 cholesterol-ester-13-docose + 0.0001 cholesterol-ester-13-eicose + 0.0001 cholesterol-ester-13-octade + 0.0001 cholesterol-ester-15-tetra + 0.0041 cholesterol-ester-4,7,10,13,16,19-doco + 0.0001 cholesterol-ester-4,7,10,13,16-docosa + 0.0071 cholesteryl (5Z,8Z,11Z,14Z,17Z)-eicosapentaenoate + 0.0001 cholesterol-ester-5,8,11-eico + 0.0001 cholesterol-ester-5-tetra + 0.0001 cholesterol-ester-6,9,12,15,18,21-tetra + 0.0001 cholesterol-ester-6,9,12,15,18-tetraco + 0.0001 cholesterol-ester-6,9,12,15-octa + 0.0001 cholesterol-ester-6,9-octa + 0.0001 cholesterol-ester-7,10,13,16,19-docosa + 0.0001 cholesterol-ester-7,10,13,16-docosa + 0.0406 cholesterol-ester-7-hexa + 0.0001 cholesterol-ester-7-octade + 0.0001 cholesterol-ester-7-tetrade + 0.0001 cholesterol-ester-8,11,14,17-eico + 0.0001 cholesterol-ester-8,11-eico + 0.0001 cholesterol-ester-9,12,15,18,21-tetra + 0.0001 cholesterol-ester-9,12,15,18-tetraco + 0.0001 cholesterol-ester-9-eicose + 0.0001 cholesterol-ester-9-heptade + 0.0001 cholesterol-ester-9-octa + 0.0001 cholesterol-ester-9-tetrade + 0.0518 cholesterol-ester-arach + 0.0001 cholesterol-ester-cis-vac + 0.005 cholesterol-ester-dihomo-gamma + 0.0001 cholesterol-ester-docosa + 0.0001 cholesterol-ester-eico + 0.0001 cholesterol-ester-gamma-lin + 0.0001 cholesterol-ester-heneico + 0.0001 cholesterol-ester-hepta + 0.0001 cholesterol-ester-hexacosa + 0.0001 cholesterol-ester-hexecose + 0.0001 cholesterol-ester-laur + 0.5254 cholesterol-ester-lin + 0.0061 cholesterol-ester-linolen + 0.0081 cholesterol-ester-myrist + 0.0001 cholesterol-ester-nanode + 0.1958 cholesterol-ester-ol + 0.138 cholesterol-ester-palm + 0.0001 cholesterol-ester-palmn + 0.0001 cholesterol-ester-penta + 0.0132 cholesterol-ester-stea + 0.0001 cholesterol-ester-tetraco + 0.0001 cholesterol-ester-trico + 0.0001 cholesterol-ester-tridec  (lysosome)

2. Steryl-ester acylhydrolase, EC 3.1.1.13
   cholesterol-ester-10,13,16,19-docosa + H2O → 10,13,16,19-docosatetraenoic acid + cholesterol + H+  (lysosome)
   Genes: LIPA or CEL
   KEGG R02115

3. Steryl-ester acylhydrolase, EC 3.1.1.13
   cholesterol-ester-10,13,16-docosa + H2O → (10Z,13Z,16Z)-docosatrienoic acid + cholesterol + H+  (lysosome)
   Genes: LIPA or CEL
   KEGG R02115

4. Steryl-ester acylhydrolase, EC 3.1.1.13
   cholesterol-ester-10-hepta + H2O → (10Z)-heptadecenoic acid + cholesterol + H+  (lysosome)
   Genes: LIPA or CEL
   KEGG R02115

5. Steryl-ester acylhydrolase, EC 3.1.1.13
   cholesterol-ester-11,14,17-eico + H2O → (11Z,14Z,17Z)-eicosatrienoic acid + cholesterol + H+  (lysosome)
   Genes: LIPA or CEL
   KEGG R02115

6. Steryl-ester acylhydrolase, EC 3.1.1.13
   cholesterol-ester-11,14-eicosa + H2O → (11Z,14Z)-eicosadienoic acid + cholesterol + H+  (lysosome)
   Genes: LIPA or CEL
   KEGG R02115; MetaNetX MNXR158811

7. Steryl-ester acylhydrolase, EC 3.1.1.13
   cholesterol-ester-11-docose + H2O → cholesterol + cis-cetoleic acid + H+  (lysosome)
   Genes: LIPA or CEL
   KEGG R02115

8. Steryl-ester acylhydrolase, EC 3.1.1.13
   cholesterol-ester-11-eico + H2O → cholesterol + cis-gondoic acid + H+  (lysosome)
   Genes: LIPA or CEL
   KEGG R02115

9. Steryl-ester acylhydrolase, EC 3.1.1.13
   cholesterol-ester-12,15,18,21-tetracosa + H2O → 12,15,18,21-tetracosatetraenoic acid + cholesterol + H+  (lysosome)
   Genes: LIPA or CEL
   KEGG R02115

10. Steryl-ester acylhydrolase, EC 3.1.1.13
   cholesterol-ester-13,16,19-doco + H2O → 13,16,19-docosatrienoic acid + cholesterol + H+  (lysosome)
   Genes: LIPA or CEL
   KEGG R02115

11. Steryl-ester acylhydrolase, EC 3.1.1.13
   cholesterol-ester-13,16-docosa + H2O → (13Z,16Z)-docosadienoic acid + cholesterol + H+  (lysosome)
   Genes: LIPA or CEL
   KEGG R02115

12. Steryl-ester acylhydrolase, EC 3.1.1.13
   cholesterol-ester-13-docose + H2O → cholesterol + cis-erucic acid + H+  (lysosome)
   Genes: LIPA or CEL
   KEGG R02115; MetaNetX MNXR158790

13. Steryl-ester acylhydrolase, EC 3.1.1.13
   cholesterol-ester-13-eicose + H2O → (13Z)-eicosenoic acid + cholesterol + H+  (lysosome)
   Genes: LIPA or CEL
   KEGG R02115

14. Steryl-ester acylhydrolase, EC 3.1.1.13
   cholesterol-ester-13-octade + H2O → (13Z)-octadecenoic acid + cholesterol + H+  (lysosome)
   Genes: LIPA or CEL
   KEGG R02115

15. Steryl-ester acylhydrolase, EC 3.1.1.13
   cholesterol-ester-15-tetra + H2O → cholesterol + H+ + nervonic acid  (lysosome)
   Genes: LIPA or CEL
   KEGG R02115

16. Steryl-ester acylhydrolase, EC 3.1.1.13
   cholesterol-ester-4,7,10,13,16,19-doco + H2O → cholesterol + DHA + H+  (lysosome)
   Genes: LIPA or CEL
   KEGG R02115

17. Steryl-ester acylhydrolase, EC 3.1.1.13
   cholesterol-ester-4,7,10,13,16-docosa + H2O → (4Z,7Z,10Z,13Z,16Z)-DPA + cholesterol + H+  (lysosome)
   Genes: LIPA or CEL
   KEGG R02115

18. Steryl-ester acylhydrolase, EC 3.1.1.13
   cholesteryl (5Z,8Z,11Z,14Z,17Z)-eicosapentaenoate + H2O → cholesterol + EPA + H+  (lysosome)
   Genes: LIPA or CEL
   KEGG R02115; MetaNetX MNXR158799

19. Steryl-ester acylhydrolase, EC 3.1.1.13
   cholesterol-ester-5,8,11-eico + H2O → cholesterol + H+ + mead acid  (lysosome)
   Genes: LIPA or CEL
   KEGG R02115

20. Steryl-ester acylhydrolase, EC 3.1.1.13
   cholesterol-ester-5-tetra + H2O → cholesterol + H+ + physeteric acid  (lysosome)
   Genes: LIPA or CEL
   KEGG R02115

21. Steryl-ester acylhydrolase, EC 3.1.1.13
   cholesterol-ester-6,9,12,15,18,21-tetra + H2O → (6Z,9Z,12Z,15Z,18Z,21Z)-THA + cholesterol + H+  (lysosome)
   Genes: LIPA or CEL
   KEGG R02115

22. Steryl-ester acylhydrolase, EC 3.1.1.13
   cholesterol-ester-6,9,12,15,18-tetraco + H2O → (6Z,9Z,12Z,15Z,18Z)-TPA + cholesterol + H+  (lysosome)
   Genes: LIPA or CEL
   KEGG R02115

23. Steryl-ester acylhydrolase, EC 3.1.1.13
   cholesterol-ester-6,9,12,15-octa + H2O → cholesterol + H+ + stearidonic acid  (lysosome)
   Genes: LIPA or CEL
   KEGG R02115

24. Steryl-ester acylhydrolase, EC 3.1.1.13
   cholesterol-ester-6,9-octa + H2O → (6Z,9Z)-octadecadienoic acid + cholesterol + H+  (lysosome)
   Genes: LIPA or CEL
   KEGG R02115

25. Steryl-ester acylhydrolase, EC 3.1.1.13
   cholesterol-ester-7,10,13,16,19-docosa + H2O → cholesterol + DPA + H+  (lysosome)
   Genes: LIPA or CEL
   KEGG R02115; MetaNetX MNXR158800

26. Steryl-ester acylhydrolase, EC 3.1.1.13
   cholesterol-ester-7,10,13,16-docosa + H2O → adrenic acid + cholesterol + H+  (lysosome)
   Genes: LIPA or CEL
   KEGG R02115

27. Steryl-ester acylhydrolase, EC 3.1.1.13
   cholesterol-ester-7-hexa + H2O → 7-palmitoleic acid + cholesterol + H+  (lysosome)
   Genes: LIPA or CEL
   KEGG R02115

28. Steryl-ester acylhydrolase, EC 3.1.1.13
   cholesterol-ester-7-octade + H2O → (7Z)-octadecenoic acid + cholesterol + H+  (lysosome)
   Genes: LIPA or CEL
   KEGG R02115

29. Steryl-ester acylhydrolase, EC 3.1.1.13
   cholesterol-ester-7-tetrade + H2O → (7Z)-tetradecenoic acid + cholesterol + H+  (lysosome)
   Genes: LIPA or CEL
   KEGG R02115

30. Steryl-ester acylhydrolase, EC 3.1.1.13
   cholesterol-ester-8,11,14,17-eico + H2O → cholesterol + H+ + omega-3-arachidonic acid  (lysosome)
   Genes: LIPA or CEL
   KEGG R02115

31. Steryl-ester acylhydrolase, EC 3.1.1.13
   cholesterol-ester-8,11-eico + H2O → 8,11-eicosadienoic acid + cholesterol + H+  (lysosome)
   Genes: LIPA or CEL
   KEGG R02115

32. Steryl-ester acylhydrolase, EC 3.1.1.13
   cholesterol-ester-9,12,15,18,21-tetra + H2O → (9Z,12Z,15Z,18Z,21Z)-TPA + cholesterol + H+  (lysosome)
   Genes: LIPA or CEL
   KEGG R02115

33. Steryl-ester acylhydrolase, EC 3.1.1.13
   cholesterol-ester-9,12,15,18-tetraco + H2O → (9Z,12Z,15Z,18Z)-TTA + cholesterol + H+  (lysosome)
   Genes: LIPA or CEL
   KEGG R02115

34. Steryl-ester acylhydrolase, EC 3.1.1.13
   cholesterol-ester-9-eicose + H2O → 9-eicosenoic acid + cholesterol + H+  (lysosome)
   Genes: LIPA or CEL
   KEGG R02115

35. Steryl-ester acylhydrolase, EC 3.1.1.13
   cholesterol-ester-9-heptade + H2O → 9-heptadecylenic acid + cholesterol + H+  (lysosome)
   Genes: LIPA or CEL
   KEGG R02115

36. Steryl-ester acylhydrolase, EC 3.1.1.13
   cholesterol-ester-9-octa + H2O → cholesterol + elaidate + H+  (lysosome)
   Genes: LIPA or CEL
   KEGG R02115

37. Steryl-ester acylhydrolase, EC 3.1.1.13
   cholesterol-ester-9-tetrade + H2O → (9E)-tetradecenoic acid + cholesterol + H+  (lysosome)
   Genes: LIPA or CEL
   KEGG R02115

38. Steryl-ester acylhydrolase, EC 3.1.1.13
   cholesterol-ester-arach + H2O → arachidonate + cholesterol + H+  (lysosome)
   Genes: LIPA or CEL
   Evidence: PMID 11230747, 8112342
   KEGG R02115; MetaNetX MNXR105451

39. Steryl-ester acylhydrolase, EC 3.1.1.13
   cholesterol-ester-cis-vac + H2O → cholesterol + cis-vaccenic acid + H+  (lysosome)
   Genes: LIPA or CEL
   KEGG R02115

40. Steryl-ester acylhydrolase, EC 3.1.1.13
   cholesterol-ester-dihomo-gamma + H2O → cholesterol + dihomo-gamma-linolenate + H+  (lysosome)
   Genes: LIPA or CEL
   KEGG R02115; MetaNetX MNXR158806

41. Steryl-ester acylhydrolase, EC 3.1.1.13
   cholesterol-ester-docosa + H2O → behenic acid + cholesterol + H+  (lysosome)
   Genes: LIPA or CEL
   KEGG R02115; MetaNetX MNXR158789

42. Steryl-ester acylhydrolase, EC 3.1.1.13
   cholesterol-ester-eico + H2O → cholesterol + eicosanoate + H+  (lysosome)
   Genes: LIPA or CEL
   KEGG R02115; MetaNetX MNXR158782

43. Steryl-ester acylhydrolase, EC 3.1.1.13
   cholesterol-ester-gamma-lin + H2O → cholesterol + gamma-linolenate + H+  (lysosome)
   Genes: LIPA or CEL
   KEGG R02115

44. Steryl-ester acylhydrolase, EC 3.1.1.13
   cholesterol-ester-heneico + H2O → cholesterol + H+ + heneicosanoic acid  (lysosome)
   Genes: LIPA or CEL
   KEGG R02115

45. Steryl-ester acylhydrolase, EC 3.1.1.13
   cholesterol-ester-hepta + H2O → cholesterol + H+ + margaric acid  (lysosome)
   Genes: LIPA or CEL
   KEGG R02115; MetaNetX MNXR158774

46. Steryl-ester acylhydrolase, EC 3.1.1.13
   cholesterol-ester-hexacosa + H2O → cerotic acid + cholesterol + H+  (lysosome)
   Genes: LIPA or CEL
   KEGG R02115

47. Steryl-ester acylhydrolase, EC 3.1.1.13
   cholesterol-ester-hexecose + H2O → cholesterol + H+ + ximenic acid  (lysosome)
   Genes: LIPA or CEL
   KEGG R02115

48. Steryl-ester acylhydrolase, EC 3.1.1.13
   cholesterol-ester-laur + H2O → cholesterol + H+ + lauric acid  (lysosome)
   Genes: LIPA or CEL
   KEGG R02115; MetaNetX MNXR158766

49. Steryl-ester acylhydrolase, EC 3.1.1.13
   cholesterol-ester-lin + H2O → cholesterol + H+ + linoleate  (lysosome)
   Genes: LIPA or CEL
   Evidence: PMID 11230747, 8112342
   KEGG R02115; MetaNetX MNXR105448

50. Steryl-ester acylhydrolase, EC 3.1.1.13
   cholesterol-ester-linolen + H2O → cholesterol + H+ + linolenate  (lysosome)
   Genes: LIPA or CEL
   KEGG R02115

51. Steryl-ester acylhydrolase, EC 3.1.1.13
   cholesterol-ester-myrist + H2O → cholesterol + H+ + myristic acid  (lysosome)
   Genes: LIPA or CEL
   KEGG R02115; MetaNetX MNXR158768

52. cholesterol-ester plasma pool to cholesterol-ester-10,13,16,19-docosa conversion
   cholesterol-ester plasma pool ⇌ 0.0001 cholesterol-ester-10,13,16,19-docosa + 0.0001 cholesterol-ester-10,13,16-docosa + 0.0001 cholesterol-ester-10-hepta + 0.0001 cholesterol-ester-11,14,17-eico + 0.0001 cholesterol-ester-11,14-eicosa + 0.0001 cholesterol-ester-11-docose + 0.0001 cholesterol-ester-11-eico + 0.0001 cholesterol-ester-12,15,18,21-tetracosa + 0.0001 cholesterol-ester-13,16,19-doco + 0.0001 cholesterol-ester-13,16-docosa + 0.0001 cholesterol-ester-13-docose + 0.0001 cholesterol-ester-13-eicose + 0.0001 cholesterol-ester-13-octade + 0.0001 cholesterol-ester-15-tetra + 0.0041 cholesterol-ester-4,7,10,13,16,19-doco + 0.0001 cholesterol-ester-4,7,10,13,16-docosa + 0.0071 cholesteryl (5Z,8Z,11Z,14Z,17Z)-eicosapentaenoate + 0.0001 cholesterol-ester-5,8,11-eico + 0.0001 cholesterol-ester-5-tetra + 0.0001 cholesterol-ester-6,9,12,15,18,21-tetra + 0.0001 cholesterol-ester-6,9,12,15,18-tetraco + 0.0001 cholesterol-ester-6,9,12,15-octa + 0.0001 cholesterol-ester-6,9-octa + 0.0001 cholesterol-ester-7,10,13,16,19-docosa + 0.0001 cholesterol-ester-7,10,13,16-docosa + 0.0406 cholesterol-ester-7-hexa + 0.0001 cholesterol-ester-7-octade + 0.0001 cholesterol-ester-7-tetrade + 0.0001 cholesterol-ester-8,11,14,17-eico + 0.0001 cholesterol-ester-8,11-eico + 0.0001 cholesterol-ester-9,12,15,18,21-tetra + 0.0001 cholesterol-ester-9,12,15,18-tetraco + 0.0001 cholesterol-ester-9-eicose + 0.0001 cholesterol-ester-9-heptade + 0.0001 cholesterol-ester-9-octa + 0.0001 cholesterol-ester-9-tetrade + 0.0518 cholesterol-ester-arach + 0.0001 cholesterol-ester-cis-vac + 0.005 cholesterol-ester-dihomo-gamma + 0.0001 cholesterol-ester-docosa + 0.0001 cholesterol-ester-eico + 0.0001 cholesterol-ester-gamma-lin + 0.0001 cholesterol-ester-heneico + 0.0001 cholesterol-ester-hepta + 0.0001 cholesterol-ester-hexacosa + 0.0001 cholesterol-ester-hexecose + 0.0001 cholesterol-ester-laur + 0.5254 cholesterol-ester-lin + 0.0061 cholesterol-ester-linolen + 0.0081 cholesterol-ester-myrist + 0.0001 cholesterol-ester-nanode + 0.1958 cholesterol-ester-ol + 0.138 cholesterol-ester-palm + 0.0001 cholesterol-ester-palmn + 0.0001 cholesterol-ester-penta + 0.0132 cholesterol-ester-stea + 0.0001 cholesterol-ester-tetraco + 0.0001 cholesterol-ester-trico + 0.0001 cholesterol-ester-tridec  (endoplasmic reticulum)

53. Steryl-ester acylhydrolase, EC 3.1.1.13
   cholesterol-ester-10,13,16,19-docosa + H2O → 10,13,16,19-docosatetraenoic acid + cholesterol + H+  (endoplasmic reticulum)
   Genes: LIPA or CEL
   KEGG R02115

54. Acyl-CoA:cholesterol O-acyltransferase, EC 2.3.1.26
   cholesterol + lauroyl-CoA → cholesterol-ester-laur + CoA  (endoplasmic reticulum)
   Genes: SOAT1 or SOAT2
   KEGG R01461; MetaNetX MNXR158719

55. Steryl-ester acylhydrolase, EC 3.1.1.13
   cholesterol-ester-laur + H2O → cholesterol + H+ + lauric acid  (endoplasmic reticulum)
   Genes: LIPA or CEL
   KEGG R02115; MetaNetX MNXR158766

56. Acyl-CoA:cholesterol O-acyltransferase, EC 2.3.1.26
   cholesterol + tridecanoyl-CoA → cholesterol-ester-tridec + CoA  (endoplasmic reticulum)
   Genes: SOAT1 or SOAT2
   KEGG R01461

57. Steryl-ester acylhydrolase, EC 3.1.1.13
   cholesterol-ester-tridec + H2O → cholesterol + H+ + tridecylic acid  (endoplasmic reticulum)
   Genes: LIPA or CEL
   KEGG R02115

58. Acyl-CoA:cholesterol O-acyltransferase, EC 2.3.1.26
   cholesterol + myristoyl-CoA → cholesterol-ester-myrist + CoA  (endoplasmic reticulum)
   Genes: SOAT1 or SOAT2
   KEGG R01461; MetaNetX MNXR158721

59. Steryl-ester acylhydrolase, EC 3.1.1.13
   cholesterol-ester-myrist + H2O → cholesterol + H+ + myristic acid  (endoplasmic reticulum)
   Genes: LIPA or CEL
   KEGG R02115; MetaNetX MNXR158768

60. Acyl-CoA:cholesterol O-acyltransferase, EC 2.3.1.26
   (9E)-tetradecenoyl-CoA + cholesterol → cholesterol-ester-9-tetrade + CoA  (endoplasmic reticulum)
   Genes: SOAT1 or SOAT2
   KEGG R01461

61. Steryl-ester acylhydrolase, EC 3.1.1.13
   cholesterol-ester-9-tetrade + H2O → (9E)-tetradecenoic acid + cholesterol + H+  (endoplasmic reticulum)
   Genes: LIPA or CEL
   KEGG R02115

62. Acyl-CoA:cholesterol O-acyltransferase, EC 2.3.1.26
   (7Z)-tetradecenoyl-CoA + cholesterol → cholesterol-ester-7-tetrade + CoA  (endoplasmic reticulum)
   Genes: SOAT1 or SOAT2
   KEGG R01461

63. Steryl-ester acylhydrolase, EC 3.1.1.13
   cholesterol-ester-7-tetrade + H2O → (7Z)-tetradecenoic acid + cholesterol + H+  (endoplasmic reticulum)
   Genes: LIPA or CEL
   KEGG R02115

64. Acyl-CoA:cholesterol O-acyltransferase, EC 2.3.1.26
   5-tetradecenoyl-CoA + cholesterol → cholesterol-ester-5-tetra + CoA  (endoplasmic reticulum)
   Genes: SOAT1 or SOAT2
   KEGG R01461

65. Steryl-ester acylhydrolase, EC 3.1.1.13
   cholesterol-ester-5-tetra + H2O → cholesterol + H+ + physeteric acid  (endoplasmic reticulum)
   Genes: LIPA or CEL
   KEGG R02115

66. Acyl-CoA:cholesterol O-acyltransferase, EC 2.3.1.26
   cholesterol + pentadecanoyl-CoA → cholesterol-ester-penta + CoA  (endoplasmic reticulum)
   Genes: SOAT1 or SOAT2
   KEGG R01461

67. Steryl-ester acylhydrolase, EC 3.1.1.13
   cholesterol-ester-penta + H2O → cholesterol + H+ + pentadecylic acid  (endoplasmic reticulum)
   Genes: LIPA or CEL
   KEGG R02115; MetaNetX MNXR158772

68. Acyl-CoA:cholesterol O-acyltransferase, EC 2.3.1.26
   cholesterol + palmitoyl-CoA → cholesterol-ester-palm + CoA  (endoplasmic reticulum)
   Genes: SOAT1 or SOAT2
   Evidence: PMID 2760547, 7822296, 9242919
   Rhea 42792; KEGG R01461; MetaNetX MNXR189066

69. Steryl-ester acylhydrolase, EC 3.1.1.13
   cholesterol-ester-palm + H2O → cholesterol + H+ + palmitate  (endoplasmic reticulum)
   Genes: LIPA or CEL
   Evidence: PMID 11230747, 8112342
   KEGG R02115; MetaNetX MNXR105445

70. Acyl-CoA:cholesterol O-acyltransferase, EC 2.3.1.26
   7-hexadecenoyl-CoA + cholesterol → cholesterol-ester-7-hexa + CoA  (endoplasmic reticulum)
   Genes: SOAT1 or SOAT2
   KEGG R01461

71. Steryl-ester acylhydrolase, EC 3.1.1.13
   cholesterol-ester-7-hexa + H2O → 7-palmitoleic acid + cholesterol + H+  (endoplasmic reticulum)
   Genes: LIPA or CEL
   KEGG R02115

72. Acyl-CoA:cholesterol O-acyltransferase, EC 2.3.1.26
   cholesterol + palmitoleoyl-CoA → cholesterol-ester-palmn + CoA  (endoplasmic reticulum)
   Genes: SOAT1 or SOAT2
   Evidence: PMID 2760547, 7822296, 9242919
   KEGG R01461

73. Steryl-ester acylhydrolase, EC 3.1.1.13
   cholesterol-ester-palmn + H2O → cholesterol + H+ + palmitolate  (endoplasmic reticulum)
   Genes: LIPA or CEL
   Evidence: PMID 11230747, 8112342
   KEGG R02115; MetaNetX MNXR105446

74. Acyl-CoA:cholesterol O-acyltransferase, EC 2.3.1.26
   cholesterol + heptadecanoyl-CoA → cholesterol-ester-hepta + CoA  (endoplasmic reticulum)
   Genes: SOAT1 or SOAT2
   KEGG R01461; MetaNetX MNXR158727

75. Steryl-ester acylhydrolase, EC 3.1.1.13
   cholesterol-ester-hepta + H2O → cholesterol + H+ + margaric acid  (endoplasmic reticulum)
   Genes: LIPA or CEL
   KEGG R02115; MetaNetX MNXR158774

76. Acyl-CoA:cholesterol O-acyltransferase, EC 2.3.1.26
   (10Z)-heptadecenoyl-CoA + cholesterol → cholesterol-ester-10-hepta + CoA  (endoplasmic reticulum)
   Genes: SOAT1 or SOAT2
   KEGG R01461

77. Steryl-ester acylhydrolase, EC 3.1.1.13
   cholesterol-ester-10-hepta + H2O → (10Z)-heptadecenoic acid + cholesterol + H+  (endoplasmic reticulum)
   Genes: LIPA or CEL
   KEGG R02115

78. Acyl-CoA:cholesterol O-acyltransferase, EC 2.3.1.26
   9-heptadecenoyl-CoA + cholesterol → cholesterol-ester-9-heptade + CoA  (endoplasmic reticulum)
   Genes: SOAT1 or SOAT2
   KEGG R01461

79. Steryl-ester acylhydrolase, EC 3.1.1.13
   cholesterol-ester-9-heptade + H2O → 9-heptadecylenic acid + cholesterol + H+  (endoplasmic reticulum)
   Genes: LIPA or CEL
   KEGG R02115

80. Acyl-CoA:cholesterol O-acyltransferase, EC 2.3.1.26
   cholesterol + stearoyl-CoA → cholesterol-ester-stea + CoA  (endoplasmic reticulum)
   Genes: SOAT1 or SOAT2
   Evidence: PMID 2760547, 7822296, 9242919
   Rhea 42812; KEGG R01461; MetaNetX MNXR190364

81. Steryl-ester acylhydrolase, EC 3.1.1.13
   cholesterol-ester-stea + H2O → cholesterol + H+ + stearate  (endoplasmic reticulum)
   Genes: LIPA or CEL
   Evidence: PMID 11230747, 8112342
   KEGG R02115; MetaNetX MNXR163356

82. Acyl-CoA:cholesterol O-acyltransferase, EC 2.3.1.26
   (13Z)-octadecenoyl-CoA + cholesterol → cholesterol-ester-13-octade + CoA  (endoplasmic reticulum)
   Genes: SOAT1 or SOAT2
   KEGG R01461